Pathway: osmoregulated periplasmic glucan (OPG) biosynthesis
Organism: Xanthomonas campestris pv. campestris (strain B100)

Class: Glycan metabolism

Member: Phosphoglycerol transferase I, gene opgB (xcc-b100_0434), UniProt B0RMT0, EC 2.7.8.20
  a phosphatidylglycerol + a membrane-derived-oligosaccharide D-glucose = a 1,2-diacyl-sn-glycerol + a membrane-derived-oligosaccharide 6-(glycerophospho)-D-glucose.
  Location: Cell inner membrane; Multi-pass membrane protein
  Function: Transfers a phosphoglycerol residue from phosphatidylglycerol to the membrane-bound nascent glucan backbones.
  Evidence for the pathway: by sequence model
Member: Glucans biosynthesis protein D, gene opgD (xcc-b100_4362), UniProt B0RZ46
  Location: Periplasm
  Function: Probably involved in the control of the structural glucose backbone of osmoregulated periplasmic glucans (OPGs).
  Evidence for the pathway: by sequence model
Member: Glucans biosynthesis glucosyltransferase H, gene opgH (xcc-b100_0681), UniProt B0RNI5, EC 2.4.1.-
  Location: Cell inner membrane; Multi-pass membrane protein
  Function: Involved in the biosynthesis of osmoregulated periplasmic glucans (OPGs).
  Evidence for the pathway: by sequence model
